PTPN12 (Homo sapiens): relations recorded in HumanCyc
The pairs below are inferred automatically from reactions and complexes. Any citations are for those, not for the pair itself.

PTPN12 catalyses a step that precedes the step catalysed by SELENOO [PMID 30270044]; TPST1 [PMID 9501187]; TPST2.